Ccr3 (MGI:MGI:104616)
GO-CAM causal activity model. Organism: Mus musculus.

Annotated activities:
- Ccr3 has C-C chemokine receptor activity [direct assay: PMID 7594543]
- Ccr3 acts causally upstream of or within chemotaxis [direct assay: PMID 7594543]
- Ccr3 has protein binding; input Ccl3 [physical interaction: PMID 7594543]